Ligand: silodosin
Type: synthetic organic, approved drug

Targets:
1. α1A-adrenoceptor [ADRA1A] (antagonist, selective; pKi 9.4-10.4; human; PMID 7651358, 32608144, 31285236)
2. α1B-adrenoceptor [ADRA1B] (antagonist; pKi 6.5-7.7; human; PMID 7651358, 32608144)
3. α1D-adrenoceptor [ADRA1D] (antagonist; pKi 6.9-8.7; human; PMID 7651358, 32608144)